Possible Homo sapiens genes, matched automatically to the figure's text: SGPP2, SGPP1, SPHK2, SGPL1, ALDH3A2, CERS6, CERS2, CERS3, CERS1, CERS4, CERS5, UGCG, HACL1

Paper: PMC5380038
Pathway figure: Predicted PHS degradation pathway
